Complex: HNRNPD (p40)-PIN1 complex
Species: Homo sapiens
Database: CORUM
Description: Immunoprecipitation of eosinophil cytoplasmic lysates demonstrated an interaction between Pin1 and all four AUF1 isoforms. The data indicate that Pin1 is a critical regulator of cytokine mRNA turnover, which in turn controls the survival of activated eosinophils in the lungs of asthmatics. In addition, because AUF1 controls the decay of many other ARE mRNAs, Pin1 may be important in cytokine production by other activated cells as well. Pin1 is a key mediator of GM-CSF production and activated in vivo after allergen challenge. AUF1 / HNRNPD contains 4 isoforms/splice variants (isoform1=p45=Dx9=355aa, isoform2=p42=Dx4=336aa, isoform3=p40=Dx7=306aa, isoform4=p37=287aa).
Synonyms: AUF1 (p40)-PIN1 complex
Functions: cytokine activity; cytoplasm; granulocyte macrophage colony-stimulating factor production
Cell line: human peripheral blood
Purification: coimmunoprecipitation
Reference: PMID 16273101

Subunits (2):
- HNRNPD (heterogeneous nuclear ribonucleoprotein D): Heterogeneous nuclear ribonucleoprotein D0
- PIN1 (peptidylprolyl cis/trans isomerase, NIMA-interacting 1): Peptidyl-prolyl cis-trans isomerase NIMA-interacting 1
